PEF1 (penta-EF-hand domain containing 1)
Signalling relations curated in SPIKE. Organism: Homo sapiens.

- Interacts with: DAZAP2 (Y2H) [PMID 17145710]; DNM2 (Y2H) [PMID 17145710]; PDCD6 (Y2H) [PMID 17145710]; CALCOCO2 (Y2H) [PMID 17145710]; H2AX (IP) [PMID 20000738]